MNXR203886: reaction in the MetaNetX namespace

Reaction: PMF (MNXM01) [side 1] + meso-2,6-diaminopimelate (MNXM529) [side 1] = PMF (MNXM01) [side 2] + meso-2,6-diaminopimelate (MNXM529) [side 2]
Mass and charge balanced. Transport between compartments.
Compounds:
- PMF (MNXM01; mnx:PMF), H, charge 1, SMILES [H+]
- meso-2,6-diaminopimelate (MNXM529; chebi:57791), C7H14N2O4, charge 0, SMILES [NH3+][C@H](CCC[C@H]([NH3+])C(=O)[O-])C(=O)[O-]

The same reaction in each source database:
- VMH 26DAPt2r: h [extracellular] + meso-2,6-Diaminoheptanedioate [extracellular] => h [cytosol] + meso-2,6-Diaminoheptanedioate [cytosol]
- VMH 26DAPt2rpp: h [periplasm] + meso-2,6-Diaminoheptanedioate [periplasm] => h [cytosol] + meso-2,6-Diaminoheptanedioate [cytosol]
